1-acyl-N-(acetyl)-sphing-4-enine
================================

SwissLipids class SLM:000501369.
Parent class: 1-O-acyl-N-(acyl)-sphing-4-enine
Formula: C21H38NO4R
SMILES: CCCCCCCCCCCCC\C=C\[C@@H](O)[C@H](COC([*])=O)NC(C)=O
ChEBI: CHEBI:84483
Lipid structures in the class: 6